EC 4.1.2.22: fructose-6-phosphate phosphoketolase (BRENDA) (part 1 of 2)
Reaction: D-fructose 6-phosphate + phosphate = acetyl phosphate + D-erythrose 4-phosphate + H2O
Class: Lyases > Carbon-carbon lyases > Aldehyde-lyases
Synonyms: Phosphoketolase, fructose 6-phosphate, Fructose-6-phosphate phosphoketolase, F6PPK, Xfp, xylulose-5-phosphate/fructose-6-phosphate phosphoketolase, F-6-ppk, F6P phosphoketolase, XFPK, X5P/F6P phosphoketolase, xylulose 5-phosphate/fructose 6-phosphate phosphoketolase, Xf2, X5P/F6P PK, Xpf, All1483, All2567
KEGG pathways: Carbon fixation in photosynthetic organisms; Microbial metabolism in diverse environments; Pentose phosphate pathway
MetaCyc pathways: Bifidobacterium shunt; heterolactic fermentation

Protein in Bifidobacterium breve: studied in [Martin 2009, Suzuki 2010a, Tittmann 2014, Gupta 2017]; xfp (D6PAH1) [Suzuki 2010b]
Natural substrates and products in Bifidobacterium breve: D-Fructose 6-phosphate + phosphate -> Acetyl phosphate + D-erythrose 4-phosphate + H2O [Suzuki 2010b, Tittmann 2014, Gupta 2017]; D-xylulose 5-phosphate + phosphate -> acetyl phosphate + D-glyceraldehyde 3-phosphate [Suzuki 2010b]; D-Xylulose 5-phosphate + phosphate -> Acetyl phosphate + D-glyceraldehyde 3-phosphate + H2O [Tittmann 2014, Gupta 2017]
Substrates and products in Bifidobacterium breve: D-Fructose 6-phosphate + phosphate -> Acetyl phosphate + D-erythrose 4-phosphate + H2O [Martin 2009]; D-fructose 6-phosphate + phosphate -> acetyl phosphate + H2O + erythrose 4-phosphate [Suzuki 2010a]; D-xylulose 5-phosphate + phosphate -> acetyl phosphate + H2O + D-glyceraldehyde 3-phosphate [Suzuki 2010a]
Cofactors in Bifidobacterium breve: thiamine diphosphate (required) [Suzuki 2010a]; thiamine diphosphate (dependent on) [Suzuki 2010b]; thiamine diphosphate [Tittmann 2014]
Metals and ions in Bifidobacterium breve: Mg2+ (required) [Suzuki 2010a, Suzuki 2010b]
KM in Bifidobacterium breve: 1.2 mM for phosphate (in 40 mM potassium phosphate pH 6.5, 25 mM MES buffer pH 6.5, 0.02 mM ThDP and 0.1 mM MgCl2, at 22°C) [Suzuki 2010a]; 9.7 mM for D-fructose 6-phosphate (in 40 mM potassium phosphate pH 6.5, 25 mM MES buffer pH 6.5, 0.02 mM ThDP and 0.1 mM MgCl2, at 22°C) [Suzuki 2010a]; 0.52 mM for phosphate (mutant enzyme H548A, pH and temperature not specified in the publication) [Suzuki 2010b]; 0.57 mM for phosphate (mutant enzyme S440A, pH and temperature not specified in the publication) [Suzuki 2010b]; 1.2 mM for phosphate (wild type enzyme, pH and temperature not specified in the publication) [Suzuki 2010b]; 1.4 mM for D-fructose 6-phosphate (mutant enzyme Y501F, pH and temperature not specified in the publication) [Suzuki 2010b]; 1.6 mM for phosphate (mutant enzyme Q321A, pH and temperature not specified in the publication) [Suzuki 2010b]; 1.7 mM for phosphate (mutant enzyme H142A, pH and temperature not specified in the publication) [Suzuki 2010b]; 2.3 mM for D-fructose 6-phosphate (mutant enzyme H548A, pH and temperature not specified in the publication) [Suzuki 2010b]; 2.6 mM for phosphate (mutant enzyme H142N, pH and temperature not specified in the publication) [Suzuki 2010b]; 4.4 mM for D-fructose 6-phosphate (mutant enzyme Q321A, pH and temperature not specified in the publication) [Suzuki 2010b]; 7.2 mM for D-fructose 6-phosphate (mutant enzyme H142N, pH and temperature not specified in the publication) [Suzuki 2010b]; 7.4 mM for D-fructose 6-phosphate (mutant enzyme H142A, pH and temperature not specified in the publication) [Suzuki 2010b]; 9.7 mM for D-fructose 6-phosphate (wild type enzyme, pH and temperature not specified in the publication) [Suzuki 2010b]; 25.5 mM for phosphate (mutant enzyme Y501F, pH and temperature not specified in the publication) [Suzuki 2010b]; 53.5 mM for D-fructose 6-phosphate (mutant enzyme S440A, pH and temperature not specified in the publication) [Suzuki 2010b]
kcat in Bifidobacterium breve: 25.7 s-1 for phosphate (in 40 mM potassium phosphate pH 6.5, 25 mM MES buffer pH 6.5, 0.02 mM ThDP and 0.1 mM MgCl2, at 22°C) [Suzuki 2010a]; 25.7 s-1 for D-fructose 6-phosphate (in 40 mM potassium phosphate pH 6.5, 25 mM MES buffer pH 6.5, 0.02 mM ThDP and 0.1 mM MgCl2, at 22°C) [Suzuki 2010a]; 0.2 s-1 for D-fructose 6-phosphate (mutant enzyme H142A, pH and temperature not specified in the publication) [Suzuki 2010b]; 0.65 s-1 for D-fructose 6-phosphate (mutant enzyme H142N, pH and temperature not specified in the publication) [Suzuki 2010b]; 0.99 s-1 for D-fructose 6-phosphate (mutant enzyme Q321A, pH and temperature not specified in the publication) [Suzuki 2010b]; 1.67 s-1 for D-fructose 6-phosphate (mutant enzyme H548A, pH and temperature not specified in the publication) [Suzuki 2010b]; 3.28 s-1 for D-fructose 6-phosphate (mutant enzyme Y501F, pH and temperature not specified in the publication) [Suzuki 2010b]; 5.83 s-1 for D-fructose 6-phosphate (mutant enzyme S440A, pH and temperature not specified in the publication) [Suzuki 2010b]; 25.67 s-1 for D-fructose 6-phosphate (wild type enzyme, pH and temperature not specified in the publication) [Suzuki 2010b]
Variants in Bifidobacterium breve: E479A (inactive) [Suzuki 2010b]; H142A (the mutant shows reduced kcat with D-fructose 6-phosphate compared to the wild type enzyme) [Suzuki 2010b]; H142N (the mutant shows reduced kcat with D-fructose 6-phosphate compared to the wild type enzyme) [Suzuki 2010b]; H320A (inactive) [Suzuki 2010b]; H320N (inactive) [Suzuki 2010b]; H548A (the mutant shows reduced kcat with D-fructose 6-phosphate compared to the wild type enzyme) [Suzuki 2010b]; H553A (inactive) [Suzuki 2010b]; H553N (inactive) [Suzuki 2010b]; H64A (inactive) [Suzuki 2010b]; H64N (inactive) [Suzuki 2010b]; H97A (inactive) [Suzuki 2010b]; H97N (inactive) [Suzuki 2010b]; K605A (inactive) [Suzuki 2010b]; N549A (inactive) [Suzuki 2010b]; Q321A (the mutant shows reduced kcat with D-fructose 6-phosphate compared to the wild type enzyme) [Suzuki 2010b]; S440A (the mutant shows reduced kcat with D-fructose 6-phosphate compared to the wild type enzyme) [Suzuki 2010b]; Y501F (the mutant shows reduced kcat with D-fructose 6-phosphate compared to the wild type enzyme) [Suzuki 2010b]
Subunits in Bifidobacterium breve: homohexamer (6 * 90000, SDS-PAGE) [Suzuki 2010a]; homohexamer (6 * 92700, calculated from amino acid sequence) [Suzuki 2010a]; homodimer (x-ray crystallography) [Suzuki 2010b]
Molecular weight in Bifidobacterium breve: 90000 Da (6 * 90000, SDS-PAGE) [Suzuki 2010a]; 92700 Da (6 * 92700, calculated from amino acid sequence) [Suzuki 2010a]; 200000 Da (three active peaks appear on gel filtration chromatography with estimated native molecular masses of 200 kDa (homodimer), 350 kDa (homotetramer) and 600 kDa (homohexamer)) [Suzuki 2010a]; 350000 Da (three active peaks appear on gel filtration chromatography with estimated native molecular masses of 200 kDa (homodimer), 350 kDa (homotetramer) and 600 kDa (homohexamer)) [Suzuki 2010a]; 600000 Da (three active peaks appear on gel filtration chromatography with estimated native molecular masses of 200 kDa (homodimer), 350 kDa (homotetramer) and 600 kDa (homohexamer)) [Suzuki 2010a]
pH optimum in Bifidobacterium breve: 5.5-6.5 (using D-fructose 6-phosphate as substrate) [Suzuki 2010a]
Crystal structure in Bifidobacterium breve: sitting drop vapor diffusion method, using 0.05 mM thiamine diphosphate, 0.25 mM MgCl2, 24% (w/v) PEG 6000 and 0.1 M Bicine pH 9.0, at 20°C [Suzuki 2010a]; cryocrystallography technique, using 24% (w/v) PEG 6000, 0.1 M bicine buffer, pH 9.0 [Suzuki 2010b]
Cloning in Bifidobacterium breve: expressed in Escherichia coli BL21 CodonPlus (DE3)-RIL cells [Suzuki 2010a]; selenomethionine-labeled enzyme is expressed in Escherichia coli B834 (DE3) cells [Suzuki 2010b]
Purification in Bifidobacterium breve: Ni-NTA column chromatography, Mono Q column chromatography, and Superdex 200 gel filtration [Suzuki 2010a]
Names used in Bifidobacterium breve: F6PPK [Martin 2009]; X5P/F6P phosphoketolase [Suzuki 2010a]; XFPK [Suzuki 2010a, Suzuki 2010b]; xylulose-5-phosphate/fructose-6-phosphate phosphoketolase [Suzuki 2010a]; xylulose 5-phosphate/fructose 6-phosphate phosphoketolase [Suzuki 2010b]; F6P phosphoketolase [Gupta 2017]; XFPK (the bifunctional enzyme carries out the phosphorolysis of both D-fructose 6-phosphate and D-xylulose 5-phosphate) [Gupta 2017]

Protein in Pseudomonas aeruginosa: PA3613 (Q9HY13) [Petrareanu 2014]
Natural substrates and products in Pseudomonas aeruginosa: D-Fructose 6-phosphate + phosphate -> Acetyl phosphate + D-erythrose 4-phosphate + H2O [Petrareanu 2014]; D-Xylulose 5-phosphate + phosphate -> Acetyl phosphate + D-glyceraldehyde 3-phosphate + H2O (preferred substrate) [Petrareanu 2014]
Substrates and products in Pseudomonas aeruginosa: D-Fructose 6-phosphate + phosphate -> Acetyl phosphate + D-erythrose 4-phosphate + H2O (the bifunctional enzyme shows activity with fructose-6-phosphate and D-xylulose 5-phosphate. It displays substantially higher preference for D-xylulose 5-phosphate than for fructose-6-phosphate) [Petrareanu 2014]; D-Xylulose 5-phosphate + phosphate -> Acetyl phosphate + D-glyceraldehyde 3-phosphate + H2O (the bifunctional enzyme shows activity with D-fructose 6-phosphate and D-xylulose 5-phosphate. It displays substantially higher preference for D-xylulose 5-phosphate than for D-fructose6-phosphate) [Petrareanu 2014]
Cofactors in Pseudomonas aeruginosa: thiamine diphosphate [Petrareanu 2014]
KM in Pseudomonas aeruginosa: 0.035 mM for D-xylulose 5-phosphate (pH 6.5, 37°C) [Petrareanu 2014]; 0.035 mM for D-xylulose 5-phosphate (at pH 6.5 and 37°C) [Petrareanu 2014]; 1.76 mM for D-fructose 6-phosphate (pH 6.5, 37°C) [Petrareanu 2014]; 1.76 mM for D-fructose 6-phosphate (at pH 6.5 and 37°C) [Petrareanu 2014]
kcat in Pseudomonas aeruginosa: 13.05 s-1 for D-fructose 6-phosphate (at pH 6.5 and 37°C) [Petrareanu 2014]; 13.1 s-1 for D-fructose 6-phosphate (pH 6.5, 37°C) [Petrareanu 2014]; 13.18 s-1 for D-xylulose 5-phosphate (at pH 6.5 and 37°C) [Petrareanu 2014]; 13.2 s-1 for D-xylulose 5-phosphate (pH 6.5, 37°C) [Petrareanu 2014]
kcat/KM in Pseudomonas aeruginosa: 7.43 mM-1 s-1 for D-fructose 6-phosphate (pH 6.5, 37°C) [Petrareanu 2014]; 7.43 mM-1 s-1 for D-fructose 6-phosphate (at pH 6.5 and 37°C) [Petrareanu 2014]; 378.62 mM-1 s-1 for D-xylulose 5-phosphate (pH 6.5, 37°C) [Petrareanu 2014]; 378.62 mM-1 s-1 for D-xylulose 5-phosphate (at pH 6.5 and 37°C) [Petrareanu 2014]
Subunits in Pseudomonas aeruginosa: x * 89200, SDS-PAGE [Petrareanu 2014]
pH optimum in Pseudomonas aeruginosa: 7 [Petrareanu 2014]
Temperature optimum in Pseudomonas aeruginosa: 37 °C [Petrareanu 2014]
Temperature range in Pseudomonas aeruginosa: 30-40 °C (the activity sharply decreases at 30 and 40°C to approximately 60% of the maximum specific activity observed at 37°C) [Petrareanu 2014]
Cloning in Pseudomonas aeruginosa: cloned in a prokaryotic vector, and the encoded protein is expressed in Escherichia coli [Petrareanu 2014]; expressed in Escherichia coli BL21(DE3)RIL cells [Petrareanu 2014]
Names used in Pseudomonas aeruginosa: X5P/F6P PK [Petrareanu 2014]; XFPK [Petrareanu 2014]

Protein in Bifidobacterium longum: BB536 [Fandi 2001]; studied in [Martin 2009, Takahashi 2010]; strain DSM 20219 [Cleusix 2010]; xfp (Q6R2Q7) [Gupta 2017]
Natural substrates and products in Bifidobacterium longum: D-Fructose 6-phosphate + phosphate -> Acetyl phosphate + D-erythrose 4-phosphate + H2O [Cleusix 2010, Gupta 2017]; D-Xylulose 5-phosphate + phosphate -> Acetyl phosphate + D-glyceraldehyde 3-phosphate + H2O [Gupta 2017]
Substrates and products in Bifidobacterium longum: D-Fructose 6-phosphate + phosphate -> Acetyl phosphate + D-erythrose 4-phosphate + H2O [Fandi 2001, Martin 2009, Takahashi 2010]; D-xylulose 5-phosphate + phosphate -> acetyl phosphate + D-glyceraldehyde 3-phosphate [Takahashi 2010]
Cofactors in Bifidobacterium longum: thiamine diphosphate (dependent on) [Takahashi 2010]
Metals and ions in Bifidobacterium longum: Ca2+ (contains Ca2+ bound to the active site) [Takahashi 2010]
Specific activity in Bifidobacterium longum: 14.6 µmol/min/mg [Fandi 2001]
Subunits in Bifidobacterium longum: tetramer (alpha2,beta2, 2 * 93000 + 2 * 59000, SDS-PAGE) [Fandi 2001]; homodimer (2 * 92500, SDS-PAGE) [Takahashi 2010]
Molecular weight in Bifidobacterium longum: 59000 Da (alpha2,beta2, 2 * 93000 + 2 * 59000, SDS-PAGE) [Fandi 2001]; 93000 Da (alpha2,beta2, 2 * 93000 + 2 * 59000, SDS-PAGE) [Fandi 2001]; 300000 Da (gel filtration) [Fandi 2001]; 92500 Da (2 * 92500, SDS-PAGE) [Takahashi 2010]
Crystal structure in Bifidobacterium longum: using 10 mg/ml thiamine diphosphate, 4% (v/v) Tacsimate pH 5.0, 12% (w/v) polyethylene glycol 3350 for the native enzyme. Se-Met substituted protein crystals are grown with 17% (w/v) polyethylene glycol 3350, 0.1 M MES (pH6.6), 0.2 M sodium thiocyanate in the absence of thiamine diphosphate [Takahashi 2010]
Purification in Bifidobacterium longum: homogeneity [Fandi 2001]; HisTrap column chromatography, MonoQ column chromatography, and Superdex 200 gel filtration [Takahashi 2010]
Names used in Bifidobacterium longum: F6PPK [Martin 2009]; F6P phosphoketolase [Cleusix 2010, Gupta 2017]; Xfp (Xfp is a bifunctional D-xylulose 5-phosphate/D-fructose 6-phosphate phosphoketolase) [Cleusix 2010]; XFPK (the bifunctional enzyme carries out the phosphorolysis of both D-fructose 6-phosphate and D-xylulose 5-phosphate) [Gupta 2017]

Protein in Bifidobacterium pseudolongum subsp. globosum: studied in [Sgorbath 1976, Pechar 2017]
Natural substrates and products in Bifidobacterium pseudolongum subsp. globosum: D-Fructose 6-phosphate + phosphate -> Acetyl phosphate + D-erythrose 4-phosphate + H2O [Pechar 2017]
Substrates and products in Bifidobacterium pseudolongum subsp. globosum: D-Fructose 6-phosphate + phosphate -> Acetyl phosphate + D-erythrose 4-phosphate + H2O [Sgorbath 1976]; D-ribose 5-phosphate + phosphate -> ? (25% of the activity with D-fructose 6-phosphate) [Sgorbath 1976]; D-ribose 5-phosphate + phosphate -> ? (208% of the activity with D-fructose 6-phosphate) [Sgorbath 1976]; Fructose 1-6-diphosphate + phosphate -> ? (20.8% of the activity with D-fructose 6-phosphate) [Sgorbath 1976]; Sedoheptulose 7-phosphate + phosphate -> ? (16.6% of the activity with D-fructose 6-phosphate) [Sgorbath 1976]; Xylulose 5-phosphate + phosphate -> ? (166% of the activity with D-fructose 6-phosphate) [Sgorbath 1976]
Metals and ions in Bifidobacterium pseudolongum subsp. globosum: Mg2+ (maximal activation in presence of Mg2+) [Sgorbath 1976]; Mn2+ (44% of the activation with Mg2+) [Sgorbath 1976]
Inhibitors (-) in Bifidobacterium pseudolongum subsp. globosum: (NH4)2SO4 [Sgorbath 1976]; hydroxylamine [Sgorbath 1976]; Iodosobenzoate [Sgorbath 1976]; p-hydroxymercuribenzoate [Sgorbath 1976]
KM in Bifidobacterium pseudolongum subsp. globosum: 1.4 mM for fructose 6-phosphate [Sgorbath 1976]
Specific activity in Bifidobacterium pseudolongum subsp. globosum: 24 µmol/min/mg [Sgorbath 1976]
Molecular weight in Bifidobacterium pseudolongum subsp. globosum: 290000 Da (gel filtration) [Sgorbath 1976]
pH optimum in Bifidobacterium pseudolongum subsp. globosum: 5-6 [Sgorbath 1976]
pH range in Bifidobacterium pseudolongum subsp. globosum: 4-8 (pH 4.0: about 40% of maximal activity, pH 9.0: about 30% of maximal activity) [Sgorbath 1976]
Thermal stability in Bifidobacterium pseudolongum subsp. globosum: 57 °C (5 min, stable) [Sgorbath 1976]; 65 °C (5 min, about 65% loss of activity) [Sgorbath 1976]; 80 °C (5 min, about 85% loss of activity) [Sgorbath 1976]
Names used in Bifidobacterium pseudolongum subsp. globosum: F6PPK [Pechar 2017]

Protein in Leuconostoc mesenteroides: Q5RLY5 [Lee 2005]; studied in [Petrareanu 2014]
Natural substrates and products in Leuconostoc mesenteroides: key enzyme of carbohydrate catabolism [Lee 2005]; D-Fructose 6-phosphate + phosphate -> Acetyl phosphate + D-erythrose 4-phosphate + H2O [Petrareanu 2014]; D-Xylulose 5-phosphate + phosphate -> Acetyl phosphate + D-glyceraldehyde 3-phosphate + H2O (preferred substrate) [Petrareanu 2014]
Cofactors in Leuconostoc mesenteroides: thiamine diphosphate [Petrareanu 2014]
KM in Leuconostoc mesenteroides: 2.02 mM for D-xylulose 5-phosphate (at pH 6.5 and 37°C) [Petrareanu 2014]; 45.96 mM for D-fructose 6-phosphate (at pH 6.5 and 37°C) [Petrareanu 2014]
kcat in Leuconostoc mesenteroides: 44.23 s-1 for D-fructose 6-phosphate (at pH 6.5 and 37°C) [Petrareanu 2014]; 431.78 s-1 for D-xylulose 5-phosphate (at pH 6.5 and 37°C) [Petrareanu 2014]
kcat/KM in Leuconostoc mesenteroides: 0.96 mM-1 s-1 for D-fructose 6-phosphate (at pH 6.5 and 37°C) [Petrareanu 2014]; 213.43 mM-1 s-1 for D-xylulose 5-phosphate (at pH 6.5 and 37°C) [Petrareanu 2014]
Subunits in Leuconostoc mesenteroides: x * 91858, calculated from amino acid sequence [Petrareanu 2014]; x * 94200, SDS-PAGE [Petrareanu 2014]
pH optimum in Leuconostoc mesenteroides: 7 [Petrareanu 2014]
Temperature optimum in Leuconostoc mesenteroides: 37 °C [Petrareanu 2014]
Temperature range in Leuconostoc mesenteroides: 30-40 °C (the activity sharply decreases at 30 and 40°C to approximately 60% of the maximum specific activity observed at 37°C) [Petrareanu 2014]
pI in Leuconostoc mesenteroides: 5 (calculated from amino acid sequence) [Petrareanu 2014]
Cloning in Leuconostoc mesenteroides: expression in Escherichia coli [Lee 2005]; expressed in Escherichia coli BL21(DE3)RIL cells [Petrareanu 2014]
Names used in Leuconostoc mesenteroides: X5P/F6P PK [Petrareanu 2014]; XFPK [Petrareanu 2014]

Protein in Bifidobacterium dentium: studied in [Sgorbath 1976, Martin 2009]
Substrates and products in Bifidobacterium dentium: D-Fructose 6-phosphate + phosphate -> Acetyl phosphate + D-erythrose 4-phosphate + H2O [Sgorbath 1976, Martin 2009]; D-ribose 5-phosphate + phosphate -> ? (13.3% of the activity with D-fructose 6-phosphate) [Sgorbath 1976]; Fructose 1-6-diphosphate + phosphate -> ? (13.3% of the activity with D-fructose 6-phosphate) [Sgorbath 1976]; Sedoheptulose 7-phosphate + phosphate -> ? (13.3% of the activity with D-fructose 6-phosphate) [Sgorbath 1976]; Xylulose 5-phosphate + phosphate -> ? (6.6% of the activity with D-fructose 6-phosphate) [Sgorbath 1976]
Metals and ions in Bifidobacterium dentium: Mg2+ (45% of the activation with Mn2+) [Sgorbath 1976]; Mn2+ (maximal activation with Mn2+) [Sgorbath 1976]
Inhibitors (-) in Bifidobacterium dentium: (NH4)2SO4 [Sgorbath 1976]; hydroxylamine [Sgorbath 1976]; Iodosobenzoate [Sgorbath 1976]; p-hydroxymercuribenzoate [Sgorbath 1976]
KM in Bifidobacterium dentium: 39 mM for fructose 6-phosphate [Sgorbath 1976]
Specific activity in Bifidobacterium dentium: 30 µmol/min/mg [Sgorbath 1976]
Molecular weight in Bifidobacterium dentium: 160000 Da (gel filtration) [Sgorbath 1976]
pH optimum in Bifidobacterium dentium: 7 [Sgorbath 1976]
pH range in Bifidobacterium dentium: 4-9 (about 30% of maximal activity at pH 4.0 and at pH 9.0) [Sgorbath 1976]
Thermal stability in Bifidobacterium dentium: 57 °C (5 min, 40% loss of activity) [Sgorbath 1976]; 65 °C (5 min, about 45% loss of activity) [Sgorbath 1976]; 80 °C (5 min, complete loss of activity) [Sgorbath 1976]
Names used in Bifidobacterium dentium: F6PPK [Martin 2009]

Protein in Lactiplantibacillus plantarum: studied in [Glenn 2015]
Natural substrates and products in Lactiplantibacillus plantarum: D-Fructose 6-phosphate + phosphate -> Acetyl phosphate + D-erythrose 4-phosphate + H2O [Glenn 2015]; D-Xylulose 5-phosphate + phosphate -> Acetyl phosphate + D-glyceraldehyde 3-phosphate + H2O [Glenn 2015]
Cofactors in Lactiplantibacillus plantarum: thiamine diphosphate [Glenn 2015]
Inhibitors (-) in Lactiplantibacillus plantarum: glyoxylate (7.2% residual activity at 8 mM) [Glenn 2015]; the enzyme is unaffected by the presence of ATP, AMP, pyruvate, and acetate [Glenn 2015]; oxaloacetic acid (about 30% residual activity at 15 mM) [Glenn 2015]; phosphoenolpyruvate (less than 20% residual activity at 15 mM) [Glenn 2015]
IC50 in Lactiplantibacillus plantarum: 1.93 mM for glyoxylate (at pH 6.0 and 37°C) [Glenn 2015]; 6.7 mM for phosphoenolpyruvate (at pH 6.0 and 37°C) [Glenn 2015]; 10.5 mM for oxaloacetic acid (at pH 6.0 and 37°C) [Glenn 2015]
KM in Lactiplantibacillus plantarum: 10.8 mM for D-fructose 6-phosphate (at pH 6.0 and 37°C) [Glenn 2015]
kcat in Lactiplantibacillus plantarum: 1.05 s-1 for D-fructose 6-phosphate (at pH 6.0 and 37°C) [Glenn 2015]; 1.12 s-1 for phosphate (at pH 6.0 and 37°C) [Glenn 2015]
kcat/KM in Lactiplantibacillus plantarum: 0.1 mM-1 s-1 for D-fructose 6-phosphate (at pH 6.0 and 37°C) [Glenn 2015]; 1.11 mM-1 s-1 for phosphate (at pH 6.0 and 37°C) [Glenn 2015]
pH optimum in Lactiplantibacillus plantarum: 5.5 [Glenn 2015]
Cloning in Lactiplantibacillus plantarum: expressed in Escherichia coli BL21(DE3) cells [Glenn 2015]
Purification in Lactiplantibacillus plantarum: His-Trap column chromatography [Glenn 2015]
Names used in Lactiplantibacillus plantarum: Xfp (bifunctional enzyme with xylulose 5-phosphate and fructose 6-phosphate phosphoketolase activities) [Glenn 2015]

Protein in Lactococcus lactis: studied in [Petrareanu 2014]
Natural substrates and products in Lactococcus lactis: D-Fructose 6-phosphate + phosphate -> Acetyl phosphate + D-erythrose 4-phosphate + H2O [Petrareanu 2014]; D-Xylulose 5-phosphate + phosphate -> Acetyl phosphate + D-glyceraldehyde 3-phosphate + H2O (preferred substrate) [Petrareanu 2014]
Cofactors in Lactococcus lactis: thiamine diphosphate [Petrareanu 2014]
KM in Lactococcus lactis: 3.04 mM for D-xylulose 5-phosphate (at pH 6.5 and 37°C) [Petrareanu 2014]; 9.89 mM for D-fructose 6-phosphate (at pH 6.5 and 37°C) [Petrareanu 2014]
kcat in Lactococcus lactis: 117.76 s-1 for D-fructose 6-phosphate (at pH 6.5 and 37°C) [Petrareanu 2014]; 587.76 s-1 for D-xylulose 5-phosphate (at pH 6.5 and 37°C) [Petrareanu 2014]
kcat/KM in Lactococcus lactis: 11.9 mM-1 s-1 for D-fructose 6-phosphate (at pH 6.5 and 37°C) [Petrareanu 2014]; 193.15 mM-1 s-1 for D-xylulose 5-phosphate (at pH 6.5 and 37°C) [Petrareanu 2014]
Subunits in Lactococcus lactis: x * 95700, SDS-PAGE [Petrareanu 2014]
pH optimum in Lactococcus lactis: 6.5 [Petrareanu 2014]
Temperature optimum in Lactococcus lactis: 37 °C [Petrareanu 2014]
Temperature range in Lactococcus lactis: 30-40 °C (the activity sharply decreases at 30 and 40°C to approximately 60% of the maximum specific activity observed at 37°C) [Petrareanu 2014]
Cloning in Lactococcus lactis: expressed in Escherichia coli BL21(DE3)RIL cells [Petrareanu 2014]
Names used in Lactococcus lactis: X5P/F6P PK [Petrareanu 2014]; XFPK [Petrareanu 2014]

Protein in Bifidobacterium animalis subsp. lactis: studied in [Meile 2001]; xfp (Q9AEM9) (strain DSM 10140) [Cleusix 2010]
Natural substrates and products in Bifidobacterium animalis subsp. lactis: D-Fructose 6-phosphate + phosphate -> Acetyl phosphate + D-erythrose 4-phosphate + H2O [Cleusix 2010]
Substrates and products in Bifidobacterium animalis subsp. lactis: D-Fructose 6-phosphate + phosphate -> Acetyl phosphate + D-erythrose 4-phosphate + H2O [Meile 2001]; D-xylulose 5-phosphate + phosphate -> ? [Meile 2001]
KM in Bifidobacterium animalis subsp. lactis: 10 mM for D-fructose 6-phosphate (pH 6.5, 37°C) [Meile 2001]; 45 mM for D-xylulose 5-phosphate (pH 6.5, 37°C) [Meile 2001]
Specific activity in Bifidobacterium animalis subsp. lactis: 4.28 µmol/min/mg (D-fructose 6-phosphate as substrate) [Meile 2001]
Subunits in Bifidobacterium animalis subsp. lactis: hexamer (6 * 90000, SDS-PAGE) [Meile 2001]
Molecular weight in Bifidobacterium animalis subsp. lactis: 90000 Da (6 * 90000, SDS-PAGE) [Meile 2001]; 550000 Da (gel filtration) [Meile 2001]
Names used in Bifidobacterium animalis subsp. lactis: Xfp [Meile 2001]; F6P phosphoketolase [Cleusix 2010]; Xfp (Xfp is a bifunctional D-xylulose 5-phosphate/D-fructose 6-phosphate phosphoketolase) [Cleusix 2010]

Protein in Cryptococcus neoformans: studied in [Glenn 2014, Taylor 2015]
Natural substrates and products in Cryptococcus neoformans: D-Fructose 6-phosphate + phosphate -> Acetyl phosphate + D-erythrose 4-phosphate + H2O [Taylor 2015]
Substrates and products in Cryptococcus neoformans: existence of both substrate cooperativity for all three substrates and allosteric regulation through the binding of effector molecules at sites separate from the active site [Glenn 2014]
Activators (+) in Cryptococcus neoformans: AMP (acts as a very potent activator, 20 microM AMP is capable of increasing Xfp2 activity by 24.8%, while 50 microM prevent inhibition caused by 0.6 mM ATP. AMP and phosphoenolpyruvate/oxaloacetic acid operate independently, with AMP activating Xfp2 and phosphoenolpyruvate/oxaloacetic acid inhibiting the activated enzyme) [Glenn 2014]
Inhibitors (-) in Cryptococcus neoformans: ATP (phosphoenolpyruvate and oxaloacetic acid share the same or have overlapping allosteric binding sites, while ATP binds at a separate site) [Glenn 2014]; oxaloacetic acid (phosphoenolpyruvate and oxaloacetic acid share the same or have overlapping allosteric binding sites, while ATP binds at a separate site. AMP and phosphoenolpyruvate/oxaloacetic acid operate independently, with AMP activating Xfp2 and phosphoenolpyruvate/oxaloacetic acid inhibiting the activated enzyme) [Glenn 2014]; phosphoenolpyruvate (phosphoenolpyruvate and oxaloacetic acid share the same or have overlapping allosteric binding sites, while ATP binds at a separate site. AMP and phosphoenolpyruvate/oxaloacetic acid operate independently, with AMP activating Xfp2 and phosphoenolpyruvate/oxaloacetic acid inhibiting the activated enzyme) [Glenn 2014]
IC50 in Cryptococcus neoformans: 0.6 mM for ATP (pH not specified in the publication, temperature not specified in the publication) [Glenn 2014]
Names used in Cryptococcus neoformans: Xf2 [Glenn 2014]; xylulose 5-phosphate/fructose 6-phosphate phosphoketolase [Glenn 2014]; Xfp [Taylor 2015]

Protein in Lactococcus lactis subsp. lactis: LL1502 (Q9CFH4) [Petrareanu 2014]
Substrates and products in Lactococcus lactis subsp. lactis: D-Fructose 6-phosphate + phosphate -> Acetyl phosphate + D-erythrose 4-phosphate + H2O (the bifunctional enzyme shows activity with D-fructose 6-phosphate and D-xylulose 5-phosphate. It displays substantially higher preference for D-xylulose 5-phosphate than for D-fructose 6-phosphate) [Petrareanu 2014]; D-Xylulose 5-phosphate + phosphate -> Acetyl phosphate + D-glyceraldehyde 3-phosphate + H2O (the bifunctional enzyme shows activity with D-fructose 6-phosphate and D-xylulose 5-phosphate. It displays substantially higher preference for D-xylulose 5-phosphate than for D-fructose 6-phosphate) [Petrareanu 2014]
Cofactors in Lactococcus lactis subsp. lactis: thiamine diphosphate [Petrareanu 2014]
KM in Lactococcus lactis subsp. lactis: 3.04 mM for D-xylulose 5-phosphate (pH 6.5, 37°C) [Petrareanu 2014]; 9.89 mM for D-fructose 6-phosphate (pH 6.5, 37°C) [Petrareanu 2014]
kcat in Lactococcus lactis subsp. lactis: 117.8 s-1 for D-fructose 6-phosphate (pH 6.5, 37°C) [Petrareanu 2014]; 587.8 s-1 for D-xylulose 5-phosphate (pH 6.5, 37°C) [Petrareanu 2014]
kcat/KM in Lactococcus lactis subsp. lactis: 11.9 mM-1 s-1 for D-fructose 6-phosphate (pH 6.5, 37°C) [Petrareanu 2014]; 193.15 mM-1 s-1 for D-xylulose 5-phosphate (pH 6.5, 37°C) [Petrareanu 2014]
Cloning in Lactococcus lactis subsp. lactis: cloned in a prokaryotic vector, and the encoded protein is expressed in Escherichia coli [Petrareanu 2014]

References:
[Sgorbath 1976] Sgorbath, B.; Lenaz, G.; Casalicchio, F. Purification and properties of two fructose-6-phosphate phosphoketolase in Bifidobacterium (1976), Antonie van Leeuwenhoek, 42, 49-57.
[Meile 2001] Meile, L.; Rohr, L.M.; Geissmann, T.A.; Herensperger, M.; Teuber, M. Characterization of the D-xylulose 5-phosphate/D-fructose 6-phosphate phosphoketolase gene (xfp) from Bifidobacterium lactis (2001), J. Bacteriol., 183, 2929-2936.
[Fandi 2001] Fandi, K.G.; Ghazali, H.M.; Yazid, A.M.; Raha, A.R. Purification and N-terminal amino acid sequence of fructose-6-phosphate phosphoketolase from Bifidobacterium longum BB536 (2001), Lett. Appl. Microbiol., 32, 235-239.
[Lee 2005] Lee, J.M.; Jeong, D.W.; Kim, O.K.M.J.; Lee, J.H.; Chang, H.C.; Kim, J.H.; Lee, H.J. Cloning and characterization of the gene encoding phosphoketolase in Leuconostoc mesenteroides isolated from kimchi (2005), Biotechnol. Lett., 27, 853-858.
[Martin 2009] Martin, R.; Jimenez, E.; Heilig, H.; Fernández, L.; Marin, M.; Zoetendal, E.; Rodriguez, J. Isolation of bifidobacteria from breast milk and assessment of the bifidobacterial population by PCR-denaturing gradient gel electrophoresis and quantitative real-time PCR (2009), Appl. Environ. Microbiol., 75, 965-969.
[Cleusix 2010] Cleusix, V.; Lacroix, C.; Dasen, G.; Leo, M.; Le Blay, G. Comparative study of a new quantitative real-time PCR targeting the xylulose-5-phosphate/fructose-6-phosphate phosphoketolase bifidobacterial gene (xfp) in faecal samples with two fluorescence in situ hybridization methods (2010), J. Appl. Microbiol., 108, 181-193.
[Suzuki 2010a] Suzuki, R.; Kim, B.J.; Shibata, T.; Iwamoto, Y.; Katayama, T.; Ashida, H.; Wakagi, T.; Shoun, H.; Fushinobu, S.; Yamamoto, K. Overexpression, crystallization and preliminary X-ray analysis of xylulose-5-phosphate/fructose-6-phosphate phosphoketolase from Bifidobacterium breve (2010), Acta Crystallogr. Sect. F, 66, 941-943.
[Takahashi 2010] Takahashi, K.; Tagami, U.; Shimba, N.; Kashiwagi, T.; Ishikawa, K.; Suzuki, E. Crystal structure of Bifidobacterium longum phosphoketolase; key enzyme for glucose metabolism in Bifidobacterium (2010), FEBS Lett., 584, 3855-3861.
[Suzuki 2010b] Suzuki, R.; Katayama, T.; Kim, B.J.; Wakagi, T.; Shoun, H.; Ashida, H.; Yamamoto, K.; Fushinobu, S. Crystal structures of phosphoketolase: thiamine diphosphate-dependent dehydration mechanism (2010), J. Biol. Chem., 285, 34279-34287.
[Glenn 2014] Glenn, K.; Ingram-Smith, C.; Smith, K.S. Biochemical and kinetic characterization of xylulose 5-phosphate/fructose 6-phosphate phosphoketolase 2 (Xfp2) from Cryptococcus neoformans (2014), Eukaryot. Cell, 13, 657-663.
[Petrareanu 2014] Petrareanu, G.; Balasu, M.; Vacaru, A.; Munteanu, C.; Ionescu, A.; Matei, I.; Szedlacsek, S. Phosphoketolases from Lactococcus lactis, Leuconostoc mesenteroides and Pseudomonas aeruginosa Dissimilar sequences, similar substrates but distinct enzymatic characteristics (2014), Appl. Microbiol. Biotechnol., 98, 7855-7867 .
[Tittmann 2014] Tittmann, K. Sweet siblings with different faces the mechanisms of FBP and F6P aldolase, transaldolase, transketolase and phosphoketolase revisited in light of recent structural data (2014), Bioorg. Chem., 57, 263-280 .
[Pechar 2017] Pechar, R.; Killer, J.; Mekadim, C.; Geigerova, M.; Rada, V. Classification of culturable bifidobacterial population from colonic samples of wild pigs (Sus scrofa) based on three molecular genetic methods (2017), Curr. Microbiol., 74, 1324-1331 .
[Glenn 2015] Glenn, K.; Smith, K.S. Allosteric regulation of Lactobacillus plantarum xylulose 5-phosphate/fructose 6-phosphate phosphoketolase (Xfp) (2015), J. Bacteriol., 197, 1157-1163 .
[Taylor 2015] Taylor, T.; Bose, I.; Luckie, T.; Smith, K. Biolistic transformation of a fluorescent tagged gene into the opportunistic fungal pathogen Cryptococcus neoformans (2015), J. Vis. Exp., 97, e52666 .
[Gupta 2017] Gupta, R.S.; Nanda, A.; Khadka, B. Novel molecular, structural and evolutionary characteristics of the phosphoketolases from bifidobacteria and Coriobacteriales (2017), PLoS ONE, 12, e0172176 .